FA2H: pathway-derived functional interactions
Reactome functional interaction network. Organism: Homo sapiens.

FA2H acts on [catalysis] CYB5B.